pectin degradation locus of Clostridium cellulovorans (PUL0601)

Experimentally studied polysaccharide utilization locus (dbCAN-PUL).
Substrate: pectin
Direction: degradation
Organism: Clostridium cellulovorans
Genome: CP002160.1    , 2667794-2686941
Loci: Clocel_2249-Clocel_2264
Evidence: liquid chromatography and mass spectrometry, differential gene expression
PMID: 26020016
CAZyme families: CE4,GH105,GH28
Paper: Elucidation of the recognition mechanisms for hemicellulose and pectin in Clostridium cellulovorans using intracellular quantitative proteome analysis. 26020016, AMB Express. 2015 May 23;5:29. doi: 10.1186/s13568-015-0115-6. eCollection 2015.

Clostridium cellulovorans is an anaerobic, cellulolytic bacterium, capable of effectively degrading and metabolizing various types of substrates, including cellulose, hemicellulose (xylan and galactomannan), and pectin. Among Clostridia, this ability to degrade and metabolize a wide range of hemicellulose and pectin substrates is a unique feature; however, the mechanisms are currently unknown. To clarify the mechanisms of hemicelluloses and pectin recognition and metabolism, we carried out a quantitative proteome analysis of C. cellulovorans cultured with these substrates. C. cellulovorans was cultured in the medium of glucose (control), xylan, galactomannan (Locus bean gum, LBG), or pectin for 36 h. Xylan and galactomannan were used to search for the common recognition mechanisms of hemicellulose, and pectin was used to search for unique recognition systems in C. cellulovorans. Using an isobaric tag method and liquid chromatograph/mass spectrometer equipped with a long monolithic silica capillary column, we identified 734 intracellular proteins from all substrates. We performed KEGG analyses and cluster analyses of the resulting proteins. In the KEGG analyses, we found common degradation mechanisms for hemicellulose and pectin. In the cluster analysis corresponding to the genome analysis, we detected substrate-specific clusters that include genes involved in substrate recognition, substrate degradation, and metabolism. Combining the results of the KEGG analyses and cluster analyses, we propose the mechanisms involved in the recognition and metabolism of hemicellulose and pectin in C. cellulovorans.

Genes in order:

Clocel_2249, 1-1407 (-): Glucuronate isomerase
Clocel_2250, 1421-2908 (-): Altronate dehydratase
Clocel_2251, 2901-4370 (-): Mannitol dehydrogenase domain
Clocel_2252, 4426-5256 (-): CAZyme, CE4
Clocel_2253, 5891-6586 (-): transcription factor, GntR,DBD-SUPERFAMILY + 0039384
Clocel_2254, 6682-8214 (-): CAZyme, GH28
Clocel_2255, 8462-9970 (-): transporter, TC 2.A.2.5.1
Clocel_2256, 10054-11142 (-): CAZyme, GH105
Clocel_2257, 11736-12572 (-): Xylose isomerase domain-containing protein TIM barrel
Clocel_2258, 12668-13294 (-): 2-dehydro-3-deoxyphosphogluconate aldolase/4-hydroxy-2-oxoglutarate aldolase
Clocel_2259, 13367-14314 (-): signal transduction protein, PfkB
Clocel_2260, 14471-15253 (-): 2-deoxy-D-gluconate 3-dehydrogenase
Clocel_2262, 16047-16850 (-): short-chain dehydrogenase/reductase SDR
Clocel_2263, 17121-17951 (-): 4-deoxy-L-threo-5-hexosulose-uronate ketol-isomerase
Clocel_2264, 18387-19148 (-): transcription factor, TrmB,DBD-SUPERFAMILY + 0040266